3,5,6-trichloro-2-pyridinol
Rattus norvegicus, Comparative Toxicogenomics Database, MeSH C012587

3,5,6-trichloro-2-pyridinol results in decreased expression of protein:
- Ar (PMID 34352351)

3,5,6-trichloro-2-pyridinol results in decreased phosphorylation of protein:
- Creb1 (PMID 34352351)

Effects on cell and tissue processes:
- 3,5,6-trichloro-2-pyridinol results in decreased cellular metabolic process, in Sertoli Cells, Cells, Cultured (PMID 34352351)
